Organism: Homo sapiens

Complexes listed under this subunit:
CCDC36-MEI4-REC114 meiotic recombination initiation complex: MEI4, REC114, [this subunit] [ComplexPortal; PMID 14755292, 27723721, 31704776]

Subunit: IHO1